Negative feedback and adaptive resistance to the targeted therapy of cancer
Negative feedback and adaptive resistance to the targeted therapy of cancer. Sarat Chandarlapaty. Cancer Discov. ;2(4):311-319. PMC3351275, Figure 3

On the left panel is a model depicting crosstalk between the PI3K/AKT pathway and the androgen receptor (AR) signaling pathway with each pathway negatively regulating the other. In the middle panel is the consequence of inhibiting AR signaling with downregulation of AR causing lower levels of FKBP5 and thus impairing the function of the AKT phosphatase PHLPP. The result is that AR inhibition causes an upregulation in AKT activity. In the right panel is the consequence of inhibiting PI3K/AKT signaling with downregulation of AKT causing an induction of RTKs such as HER3 and this causing an induction of AR signaling.

Automatic matches of the figure's words to Homo sapiens gene names (unchecked): AR, PTEN, MTOR
